Type: fusion protein
Organism: Homo sapiens

Targets:
[this fusion protein] up-regulates the activity of SHC1 by binding. PMID 16946010

Regulator: ELE1-RET
Identifier: SIGNOR-FP10